# GCN4 regulon (part 6 of 13)

Organism: Saccharomyces cerevisiae S288c
Source: YEASTRACT+
Targets: 6617 genes: 1210 with DNA binding evidence, 6584 with expression evidence, 1177 with both
Sign: positive means that the factor raises the gene's expression

YNL120C, YNL017C, YOL079W, YOL013W-A, YOR024W, IRC13, OSW1, YPL261C, MEI5, YPR177C, BI4, BDH2, YBR012C, YBR013C, YLL017W, YGL006W-A, HSX1, YIL171W, CDC65, SNR189, SNR39B, SNR62, SNR65, YNCO0004C, RDN18-1

Microarray analysis - wt vs TF mutant (indirect evidence; Staschke 2010, PMID 20233714). Strain EG328-1A. Condition: RNA prepared from wt and DELTAgcn4DELTAgln3 cells treated for 1 h with 10 mM 3-AT. Genes positively regulated (39):
YCL001W-A, ATG15, YCR097W-A, YDL221W, DLD3, FMP32, YFL032W, YGL230C, YGL034C, YGR022C, YGR115C, HXT4, YHR217C, MPS3, YJR079W, YKL102C, GAT3, ASP3-1, CDA1, YLR334C, HXT2, YMR326C, YNL089C, THI72, DIP5,
YPL216W, OPT2, YPR195C, YAT1, YBR013C, ICS3, YLL017W, LSR1, SNR55, SNR57, SNR64, YNCM0035C, YNCP0022W, RDN18-1

Microarray analysis - WT vs TF Deletion (indirect evidence; Reimand 2010, PMID 20385592). Strain BY4741; S288C; R1158. Condition: Standard YPD conditions Dataset ewxtracted from The Longhorn Array Database (LAD). Transcription factor gene deletion. Genes negatively regulated (170):
TIM12, PHO5, SEC66, DUT1, PPS1, SPB1, GID7, RIM1, HMRA1, FMP45, RPL35A, RPP1A, RPL31A, RPS29B, EMC10, DOS2, MRX14, PRP42, YDR274C, PHM6, TIM11, YDR360W, FRQ1, LSM6, SNX41,
YDR444W, RPS17B, MFA1, RPL37B, MNN1, SBH2, YAT2, LSM5, SNZ3, AQY3, AGX1, CAF16, STE2, BUD27, PES4, RPL29, YGL152C, SPC105, RPB9, AGA2, RPL24A, YGL024W, LEU1, PRP18, ACB1,
SPT4, RPL24B, YGR151C, PHO81, PXR1, TIM10, RPL27A, RPS27B, CUP1-1, NOP10, SPL2, RPL42B, RPC10, BAT1, PHO12, RRT14, NUP159, EMC5, BAR1, DJP1, RPA12, TIM8, YJR146W, URA1, STE6,
RPS27A, OAC1, MIF2, TOA2, MRP17, FMP46, RPS21A, LDB18, EMC6, TRX1, FCF2, BUD28, SND2, LCL2, RRN5, RPL37A, TOP3, TMA7, RPS30A, RPS25B, GAS2, RPL26A, DIC1, YLR349W, RPS29A,
DUS4, URA4, PML39, AIM33, YML083C, ATP18, SPC2, BUD22, UBC7, IOC4, TVP18, RPL36A, MRPL33, DSS1, GOT1, SNZ2, ATX1, GIS2, SUI1, YNL195C, RPL42A, YNL150W, PGA2, YNL146W, MLS1,
TOM7, HHF2, EFM6, NOP8, RIB4, RRP40, MDH2, COQ10, IZH2, HSP10, SFM1, TOM6, RPS30B, RPB10, YOR225W, ISU2, DFR1, PUS7, TMA16, RDL1, RRP36, MPD1, YOR309C, YOR345C, FIT2,
FIT3, ATP15, CHP1, TYW1, RTC6, VTC3, IRC15, AIM45, ATP20, FCY1, YPR127W, POP5, OSH1, PHO11, YBL071C, YBL062W, FUI1, UGA2, YBR053C, ALG14

Microarray analysis - WT vs TF Deletion (indirect evidence; Reimand 2010, PMID 20385592). Strain BY4741; S288C; R1158. Condition: Standard YPD conditions Dataset ewxtracted from The Longhorn Array Database (LAD). Transcription factor gene deletion. Genes positively regulated (100):
TEF2, VMA2, ADH5, SSE2, YBR178W, HMLALPHA1, YCL065W, FUS1, LEU2, MATALPHA1, ADY3, NUS1, PHO2, BDF2, ARO3, HEM13, TPS2, SED1, BMH2, HSP42, DON1, MRP20, PPM1, PRB1, GCN4,
FLO8, GLO3, GDI1, YFR006W, FAR7, HAP2, KEX1, MF(ALPHA)2, RPN14, TWF1, PIL1, YGR137W, CBF2, RTS3, TDH3, SCW4, ZUO1, AIM17, ARG4, PAL2, YHR140W, YAP1801, CRG1, SLM1, LYS1,
YAK1, SAG1, TDH2, BAT2, SDS22, STE3, YKL177W, PIR1, RMA1, DEF1, IXR1, PRY2, UTH1, AFB1, YLR041W, UPS1, YLR302C, MET17, CTK3, YML053C, RIM11, GAD1, ADH2, ERR3, KRE1,
ELA1, CRZ1, PUB1, AGA1, AKR2, VHS3, LPX1, PYK2, MEK1, YOR376W, ERR1, ERR2, TPK2, MF(ALPHA)1, SVS1, RLM1, TIM50, MDM10, PRM9, IPP1, RPL4A, TDH1, IMP21, YIL082W-A, LYS21

Microarray analysis - WT vs TF Deletion (indirect evidence; Fendt 2010, PMID 21119627). Strain FY4. Condition: Grown in minimal medium batch cultures with 10 g/L glucose at 30°C, 300 rpm and exponential growth. Transcription factor gene deletion. Genes negatively regulated (1512):
PAU8, SEO1, YAL065C, YAL064W-B, TDA8, YAL064W, FLO9, PHO3, PBY1, FES1, IML3, CYC8, RAD16, TKL2, MUD1, PTC4, SHE3, CCZ1, HSL7, YBR138C, IRA1, MRPS9, ARA1, TBS1, SLI15,
ICS2, CDC28, TYR1, POP7, SSE2, NPL4, ECM31, FZO1, SMP1, YPC1, MBA1, SDS24, PDB1, PCS60, SWC5, PBP2, ARC40, AAG1, MRPS5, MTC4, BIT2, UBX7, DUG2, YBR284W, SNF5,
VBA2, PCA1, MAL31, MAL32, PAU24, COS2, GEX1, CHA1, PRD1, PEX34, KAR4, SPB1, PBN1, LRE1, APA1, SPS22, GID7, BIK1, FUS1, FRM2, AGP1, KCC4, DCC1, STP22, CDC10,
DFP3, ADY2, PET18, SLM5, RBK1, TAF2, RSC6, RAD18, SSK22, PAT1, FIG2, KIN82, GIT1, YCR099C, EMA35, YCR101C, YCR102C, PAU3, COS7, MPH2, HXT15, THI13, AAD4, YDL241W, YPD1,
GYP7, BRE4, PTP1, SHS1, HBT1, FMP45, YDL218W, RRI1, GDH2, PRR2, YDL211C, UGA4, HEM3, RTN2, MRPL11, AIT1, AIR2, STE7, MSH5, SAS10, PPH21, SRF1, YDL129W, PCL2, YDL124W,
HEM25, IWR1, RRP42, POL3, GET3, BUG1, NUR1, ASM4, NDE2, MRK1, YET3, PBP4, STP4, MTF2, PRM7, YDL038C, BSC1, PUS9, DIA3, GPD1, RPN4, CDC7, SLX5, MED2, ATP16,
RMD1, NTH1, RCR2, GAL3, SNQ2, MLG1, FAL1, MRH1, EHD3, YDR042C, NRG1, HEM13, DBF4, CDC34, PST1, YOS9, DOA4, FMP16, IPT1, TPS2, SED1, STN1, AFR1, SLU7, STE5,
SPO71, YDR109C, MRPL1, TMA64, YDR124W, ECM18, MTC5, YDR131C, MRX16, RGP1, PEX7, MKC7, TAF12, KGD2, CTH1, GIR2, ENT5, SAC3, ACL4, HSP42, ARG82, RSM24, SDH4, SND1, HST4,
NUP42, REF2, VPS64, RAV2, TCP1, UPC2, AHA1, ADR1, RAD9, MFB1, GTB1, YDR222W, CRF1, COX20, MRPL7, SNU56, PEX5, YDR249C, PAM1, CHL4, CTA1, RKM4, HSP78, YAP6, YDR262W,
DIN7, AKR1, HEL2, CCC2, DON1, RNH202, MRX10, HRQ1, SSD1, DPL1, HDA2, SUR2, ATP5, CPR5, GIC2, TFB1, OMS1, SWA2, MRPL35, TIM11, PEP7, PEX3, IRC3, RQC1, SWR1,
MSN5, MRPS28, GGA1, YPR1, DXO1, CTS2, RGA2, ARO10, SPT3, SHE9, RPT3, DIT2, DIT1, RPB7, PDR15, TRS120, HKR1, ARO80, CYM1, LRS4, APT2, TSA2, TOM1, PFA5, TFB3,
PKH3, PRP3, VPS60, PAC11, SLD5, PKH1, RSM28, PLM2, LPP1, SPG3, GIN4, GNP1, YDR514C, SLF1, EUG1, SPS1, QCR7, HSP31, FIT1, STL1, HXT13, SIT1, SDD1, RML2, PAU2,
UTR2, CYC7, MCM3, ECM10, YEL025C, RIP1, PXP1, EDC3, VAB2, MNN1, PAC2, TIR1, BIM1, AFG3, RPN3, ZRG8, PHM8, YEN1, MXR1, MEI4, ACA1, SPO73, JHD1, PIC2, FCY21,
RRT13, RGI1, MOT2, YER076C, MRX1, LDM1, TSC11, SHC1, AST2, SSA4, MAM1, GLE2, KAP123, SWI4, COM2, MAG1, DDI1, UBP5, SPI1, YER158C, BUR6, RAD4, RAD24, ECM32, DMC1,
FMP10, PUG1, YER186C, COS4, SNZ3, AAD6, AGP3, AQY3, DAK2, YFL051C, ALR2, RGD2, RPO41, MIL1, AGX1, GYP8, STE2, PAU5, LPD1, MDJ1, HSP12, IES1, SMC1, SAD1, FAR7,
GCN20, UBP6, DCV1, IGD1, YFR018C, ROG3, PES4, ULI1, ECO1, QCR6, IRC5, CNN1, RMD8, RPN12, COS12, YGL262W, YPS5, YGL258W-A, ZRT1, HFM1, COG1, POX1, HOS2, IME4, COX4,
YGL185C, GTS1, ATG1, TOS3, YGL176C, BUD13, CUP2, YRB30, RAD54, SUT1, RCK1, ARI1, AMS1, CDC43, NUT1, MRF1, HUL5, ITC1, RSM23, MON1, NAB2, GPG1, SLD3, CUE3, RMD9,
USE1, TOS8, VPS45, SPC105, LIF1, YGL081W, HSF1, NPY1, MRH4, YBP2, SDS23, PRM8, RPT6, RIM8, RNA15, DST1, HEM2, YGL039W, OCH1, PNC1, VIR1, ATE1, PDR1, SCL1, MPO1,
RPN14, CDH1, SWC4, TFG2, SNU71, NQM1, UFD1, FMP48, MCO32, MUP1, SPR3, VHT1, GID10, YGR067C, ART5, ROM1, UPF3, PEX8, MRP13, CTT1, PRP31, DBF2, TPC1, PCP1, CLD1,
SHY1, YGR117C, YGR127W, CAF130, LSB1, TPO2, VPS62, BTN2, ECL1, RSR1, MRPS35, TRS65, CLC1, ATF2, PBP1, RNR4, XKS1, FYV8, SNG1, YPP1, YGR201C, TDA10, SLI1, RTA1, MRPL9,
HSV2, AZR1, YHB1, YGR237C, YAP1802, BRF1, SOL4, MGA1, RIE1, COQ6, GND2, RAD2, SAY1, YTA7, YGR273C, TAF1, CWC22, SCW4, YOR1, IMA1, MAL13, MAL11, COS6, COS8, ARN2,
ARN1, CBP2, MUP3, VMR1, SBP1, YHL026C, AIM17, APM2, DUR3, YLF2, PRS3, YHL008C, MRP4, QCR10, LEU5, GPA1, SOD2, YSC84, YSC83, RPN1, SLT2, YHR033W, BCD1, DOG1, COX6,
RRP3, ERG7, PPE1, SAE3, SAM35, STE12, RTC3, MSR1, HXT5, PAL2, TRA1, SBE22, GRE3, DMA1, ORC6, SET1, ANS1, ARO9, SPS100, CHS7, SKG6, MTC6, SPO12, REC104, TDA11,
SOL3, DNA2, PRP8, FMO1, ROF1, STB5, ERG9, NVJ1, AIM46, MNL1, CRG1, YHR210C, YHR213W, PAU14, VTH1, CSS1, SOA1, POT1, SSL2, OM45, KGD1, PRM5, POR2, SDP1, YIL108W,
SHQ1, XBP1, SGA1, FYV10, RPN2, SPO22, HOP1, MAM33, RNR3, YIL060W, VHR1, YIL055C, MET30, PIG2, CBR1, PRM2, CAP2, ATG45, BAR1, TIR3, FAA3, INP51, SGN1, AIM21, PRI1,
MSL1, GAT4, YIR016W, FLO11, MRS1, NRE1, GTT1, YPS6, YJL218W, REE1, IMA5, HXT8, CBP1, LAA1, YJL206C, UBP12, CDC6, KRE9, ASG7, QCR8, HAL5, YJL163C, JJJ2, FMP33, HSP150,
FAR1, FBP26, VPS35, INO1, DAS1, YAK1, AIM23, PBS2, NCA3, MDV1, PRM10, YJL107C, IME2, SET4, GSM1, MEF2, GSH1, RNR2, RRN7, PET130, BBC1, TPH3, CYR1, SAG1, POL31,
MHO1, YJR015W, MLO127, POL32, SSC1, TAH11, CYC1, RAD7, KCH1, YJR056C, PTK2, MNN14, NTA1, RFC2, NPA3, MIR1, AIM24, GRR1, YJR096W, LIH1, RSM7, YJR115W, STE24, JHD2, ATP2,
YJR149W, AAD10, YKL222C, MCH2, FRE2, COS9, JEN1, DOA1, ADD66, LOS1, MIA40, HYM1, PXA2, FAT3, MTR2, ASH1, TPK3, PIR3, YKL162C, KDX1, RSM22, NNR2, MCR1, SDH1, AVT3,
MRP8, SDH3, CTK1, RMA1, SHE2, DGR2, APN1, HAP4, SLD2, YKL107W, SEG2, MTC2, YJU2, YJU3, MBR1, CUE2, CYT2, MDH1, AAN1, MUD2, OSI1, MSN4, PRI2, SPC42, PTM1,
RGT1, UGP1, TTI1, TFA1, GPX1, SKA1, SPT23, HCS1, ATP7, PRP40, UFD4, PAP1, OSH6, YKR005C, FPT1, PRY2, YPT52, MIC60, ALY1, RQT4, KAE1, UTH1, SHB17, TRK2, YSR3,
GLG1, TFA2, CCP1, GPT2, YKR070W, ECM4, MSA2, VPS501, NUP133, TGL4, SRL3, PTR2, PCK1, UBP11, SKG1, SIR1, FLO10, PAU18, AYT1, MHT1, MMP1, GTT2, HSU1, JLP1, YLL056C,
YLL053C, AQY2, YBT1, RNP1, SDH2, UBI4, FRA1, TPO1, ISA1, HSP104, KNS1, YEH1, LMO1, SFI1, SSK1, NSE1, YLR012C, SDO1, SNF7, YLR031W, COX12, AFB1, NFG1, MNL2, FRS1,
PET309, MEF1, XDJ1, SUL2, ICT1, APC9, CFT2, YPS3, DCN1, ACE2, USB1, SLX4, TIS11, RKM5, NHA1, ACF2, GID11, PCD1, YLR152C, MAS1, UPS2, IDP2, RFX1, YLR177W, TFS1,
VTA1, NCW2, PBA1, COQ9, MSS51, HMX1, CLB4, CRR1, FRE1, CPR6, UCC1, YLR225C, ECM22, GPN3, IRC20, SSP120, SYM1, NDL1, GSY2, RED1, RPS28B, NEJ1, BOP2, PIG1, DBP9,
PUT7, ECI1, NNT1, MEC3, GUF1, GCD7, GSP1, ATP14, YLR297W, STT4, CDA1, ATG39, MRPL15, SPH1, EST2, MMS22, MID2, SPO77, FKS1, GAS2, CIS1, DCR2, STE11, NMD4, SSQ1,
STP3, PSY3, CTF3, NAM2, VAC14, REH1, ART10, ATP10, CST9, UTP21, PUN1, VPS36, DCK1, TUS1, SEN1, ATG23, CNA1, SIR3, ECM7, FPR4, SST2, YLR460C, PAU4, ERO1, MSC1,
ERG13, PGA3, PHO84, GTR1, NDI1, YML119W, NGL3, NAB6, TAF8, CTK3, BUL2, COQ5, ZDS2, PML39, URA5, TSL1, PRE8, RPM2, UFO1, AIM33, ALO1, TDA9, CPR3, WAR1, HMG1,
FPR3, COG8, NTE1, CMP2, CYB2, GAL80, AIM32, PRM6, PRP39, CAT2, RAD52, YOX1, NSE5, TAF11, YAP1, GIS4, TRM12, VRL1, MVP1, TAF4, PLB1, HXT2, ERG5, SOK2, SPO20,
MAC1, MSS1, MRPL3, PEX12, RCH1, MIH1, SUB1, ARA2, FAR3, SAM37, KAR5, UBX4, AVO2, ISF1, YMR085W, PDL32, YMR090W, MTG1, SRT1, LAF1, YPK2, PGM2, SPG4, HFD1, EUC1,
ECM16, REC114, ERG29, GID8, GAT2, PSO2, RIM11, SIP5, FDO1, NDE1, PAH1, MME1, ALD3, ALD2, HOT1, PAI3, SIP18, YMR181C, SPG5, YMR196W, VTI1, CIK1, ROT1, INP1, YMR206W,
SCJ1, ERG8, UBP8, MRE11, ORA1, FUS2, CUS1, ADG3, GAD1, TPS3, PPA2, URA10, ZDS1, BUL1, PRM15, HER2, SCW10, FKS3, TGL3, YMR315W, DIA1, YMR317W, SNO4, AAD14, PFA3,
KRE1, PFS2, ATP11, MRPS18, BXI1, CLA4, MRX6, MSB3, PCL1, MRPL10, WSC2, PRM1, CAF120, GOR1, ALP1, BSC4, POL2, LTO1, MRPL17, SLA2, SIN4, YNL234W, URE2, YNL208W, RIO2,
SPS18, NNR1, GCR2, YNL195C, CHS1, DUG3, YNL165W, YGP1, PGA1, IGO1, CUZ1, NAM9, YNL134C, TOM22, NMA111, YNL115C, POL1, PHO23, TOP2, EOS1, APJ1, MLF3, MSK1, YDJ1, MTQ1,
GCD10, YNL058C, POR1, MSG5, COX5A, COG5, SNI445, BOP3, YNL033W, SAM50, SSN8, ARK1, HEF3, ASI3, SIS1, CIT1, ATO2, VPS27, LRO1, YNR014W, SMM1, SNF12, SEC12, PPG1, EGO4,
AGA1, BIO3, YNR065C, DSE4, YNR071C, HXT17, AIF1, BDS1, YOL163W, YOL162W, ENB1, HXT11, HPF1, ZPS1, FRE7, RTC1, YOL131W, MDH2, TRM13, SMF1, PAP2, SKM1, SDD3, HMI1, RFC4,
TRM10, HAL9, PHM7, ATG19, REX4, AVO1, THP1, NBA1, CRT10, APM4, THI20, PSH1, DDR2, LDS2, NTG2, NOP12, YOL036W, MSE1, MDM38, LAG2, IFM1, DIS3, TAT2, CMK2, YOL014W,
PLB3, DNL4, SGT2, ROD1, DDL1, AHC1, HST3, BUB3, STI1, CIN5, CRS5, HMS1, EXO1, HIR2, CKB2, GLO4, WHI2, STD1, TMC1, VHS3, LPL1, YNG1, CYT1, MSA1, VPS5,
GYP1, SKI7, BUD21, TGL5, CRC1, PIN2, VAM3, RGS2, TFC7, CEX1, CIM1, RPT5, GCY1, RGA1, VPS17, BAG7, IDH2, SIA1, RUP1, ELG1, MDM32, PDR5, PET123, YRR1, LCB4,
DCS2, MED4, MPC54, GAC1, GSP2, YOR186W, TUF1, PEX27, LIP5, MCA1, GEP3, RET1, PTP2, STE4, RUD3, RCN2, MCP1, WTM2, MKK1, HES1, YOR238W, SSP2, DGA1, CLP1, TUM1,
TRE2, RPT4, GPN2, TPO4, HUA2, YOR292C, PDR10, SCD5, CIN1, MEK1, SOG2, MSC6, PRE10, PIP2, RDR1, FRE3, FIT2, YOR385W, PHR1, FDH1, YOR389W, PAU21, YPL278C, SAM3, PBI1,
DIP5, FUM1, THI21, YPL247C, YPL245W, HSP82, YAR1, SSO1, USV1, CET1, GRE1, FMP40, FLC1, YPL216W, THI6, RSA1, GUP2, POS5, MF(ALPHA)1, UIP4, CTI6, CUP9, TRE1, NIP100, MRPL40,
COX10, OYE3, REV3, ATG29, SET6, MLH3, SVS1, PRM4, PRP46, PPT2, FRK1, MKK2, ODC1, SPO19, TFB2, MRP51, GDE1, SYH1, MSD1, ATG21, GLR1, RLM1, YPL088W, MOT1, ATP4,
UBP16, MUK1, YPL068C, RGL1, PDR12, SUR1, DIG1, CAM1, ISM1, YFS1, SUV3, ERG10, RAD1, ULP1, IRC15, HST2, CIP1, TAF3, RQC2, AEP3, YPR003C, HAL1, HAA1, SUT2, CMR3,
YPR015C, MCM4, ATP20, SDD4, EAF3, CCL1, ATH1, YPR027C, CSR2, SRO7, MSF1, ATG11, SEC8, BRR1, ROX1, YPR071W, YPR078C, MRL1, MDM36, YPR084W, ASA1, SUA7, YPR089W, NVJ2, RGC1,
HOB2, CLB5, THI22, AXL1, YLH47, ANT1, MEP3, ASN1, YPR147C, YPR148C, SUE1, NCA2, TDA6, CUR1, GPH1, ORC4, JIP5, VPS4, DPB2, PRP4, HDA3, AOS1, GDB1, RPC82, QCR2,
OPT2, YPR196W, BDH2, FLC2, OAF1, PTA1, CDC24, CLN3, FUN12, FUN19, PRP45, MYO4, FRT2, FUN30, PSK1, CYS3, SWC3, SSA1, NUP60, RFA1, KIN3, CDC15, PAU7, DFP1, SWH1,
FLO1, YAR064W, PHO11, YAR075W, YBL113C, PAU9, ATP1, SSA3, PRX1, SKT5, MOH1, PSY4, COR1, ECM13, FUI1, PET9, MCM2, FUS3, ACH1, RRN6, LAA2, PDR3, GPI18, UGA2, FLR1,
CHS3, EDS1, SCO1, ATP3, FIG1, TCM62, YRO2, UBP14, YBR062C, CNM1, NRG2, TIP1, BAP2, HSP26, RDH54, UBC4, TEC1, RPL19A, AAC3, YBR085C-A, TOK1, ALY2, MPM1, IKS1, ZAP1,
TIM54, MTR4, RTT101, NSP1, SNX4, TAD2, MAD2, YKR104W, YAL067W-A, YBR219C, YBR298C-A, YDR003W-A, YER053C-A, YFL041W-A, YGR240C-A, YHL048C-A, YHR007C-A, NBL1, YHR212W-A, YHR213W-A, YIL046W-A, MCO6, RRT15, DPA10, YLR466C-B,
GIP2, YNL277W-A, AMK1, YOL155W-A, MIP6, YOR161C-C, YOR381W-A, YPL038W-A, YAL063C-A, MNC1, AAP1, YOR192C-C

Microarray analysis - WT vs TF Deletion (indirect evidence; Fendt 2010, PMID 21119627). Strain FY4. Condition: Grown in minimal medium batch cultures with 10 g/L glucose at 30°C, 300 rpm and exponential growth. Transcription factor gene deletion. Genes positively regulated (518):
YMC2, VID24, VMA2, ADH5, RTC2, EHT1, DUR12, YBR220C, VHC1, ALG7, ISW1, HIS7, ARO4, RGD1, TSC10, YBR287W, SUL1, YCL068C, VAC17, HIS4, LEU2, NFS1, ILV6, YCP4, CIT2,
ADP1, PGK1, CWH43, MAK32, RHB1, BUD23, ARE1, HCM1, ATG15, ABP1, PHO13, HO, GCS1, TRM8, GGC1, MRX19, PCL9, DLD1, UGA3, YDL159W-A, CMR1, VCX1, PMT1, PMT5, IDP1,
YDL057W, SLC1, KNH1, GPM2, GCV1, YDR034C-A, ARO3, ENA5, TPI1, SHU2, VTC5, ILT1, TMN2, ALT2, VBA4, SWF1, ARO1, FIN1, HOM2, CDC1, UME6, FMN1, BTT1, SWM1, PHM6,
DPP1, INM2, SRP101, CFT1, RSC3, RAD34, YDR338C, HXT3, TRP4, SPC110, ATO3, DFM1, SIP1, YHP1, UGO1, SNF1, PHO8, ITR1, PSP1, GRH1, FDC1, DLD3, AVT2, CAN1, AFG1,
FRD1, GLY1, HYP2, URA3, PMP2, GTT3, VAC8, GCN4, MIT1, YEA6, NOP16, PMI40, PRO3, CHO1, GLN3, HOM3, FCY2, PCL6, THO1, ALD5, AIM9, SER3, PTC2, TRP2, MET6,
PRS2, AVT6, YCK3, RSP5, YER152C, SPT2, DNF1, TMT1, YER187W, YFL067W, FRS2, VTC2, YFR012W-A, FAB1, ERJ5, DUG1, BNA6, MNT2, HXK2, ADE57, SAP4, VRG4, SDT1, CHC1, ARO8,
TPN1, ARO2, YGL140C, MET13, ARO5, TAF6, YGK1, SEH1, MF(ALPHA)2, GUP1, HNM1, GEP7, GET1, NMA2, YGR017W, CAX4, RME1, TEL2, CLB1, MEP1, YGR122W, VSB1, PUS6, ERG1, ADE3,
SER2, TOS2, KEL2, PEX21, LSC2, ENO1, TNA1, BUD32, WSC4, YHL017W, OSH7, ARG4, THR1, VMA16, DAP2, YHI9, PUT2, INM1, SMF2, GIC1, PCL5, HXT4, HXT1, YHR112C, CIA2,
EPT1, YHR140W, DSE2, SPO16, MPC2, OYE2, SMN1, SCH9, SET5, BAT1, IMD2, NIT1, SUC2, ATG32, FKH1, STH1, SIM1, QDR2, HIS5, YIL092W, AVT7, AIR1, SER33, PCI8, YIL067C,
GPP1, PCL7, TED1, HIS6, PDR11, DAL1, DAL2, DCG1, DAL7, DAL3, MGA2, PHO90, MNN5, SWI3, CPS1, SMT1, SFH5, PHS1, AVT1, ILV3, BNA1, GEA1, BFA1, HAM1, CDC11,
IME1, URA8, ECM27, CPA2, HMS2, BAT2, DAL5, SRY1, OXP1, STE3, LST4, PIR1, GPM1, TGL1, AAT1, CWP1, VMA5, PHD1, MAE1, YKR018C, DAL80, GAP1, UIP5, MRS4, RHO4,
HBS1, PXL1, PSR1, YLR001C, MEU1, IZH3, AAT2, RPS0B, SPT8, ERG3, SHM2, SIC1, EMP70, ALT1, YLR126C, PUT1, ACS2, ASP3-1, YLR156W, TAG1, SWI6, TOS4, ATG26, PNP1, TUB4,
IFH1, BUR2, BNA5, CSC1, CTS1, BUD6, NMA1, KAP95, NIT3, ILV5, ADE13, VID22, FBP1, SMC6, SWC7, GAG1, INA1, YLR415C, TDA5, CAR2, VMA6, GAB1, ATR1, VPS9, OGG1,
SUR7, TSA1, CVM2, PSP2, SPT5, PLB2, STB4, YMR027W, CCS1, ARG7, RIM9, ADH3, SEG1, VBA1, CTF13, ILV2, MYO5, SPC24, POM152, LDO45, RIM13, YMR155W, DDR48, SSO2, GCV2,
PFK2, ERG12, GAS3, SKY1, FMP42, FAA4, YMR253C, YMR265C, SCS7, ABZ2, TDA1, ADE4, FET4, MDJ2, LEM3, VNX1, SKP2, MCK1, MID1, RFC3, ERG24, PIK1, VPS75, LAP3, ADE12,
PPN2, VID27, WHI3, YNL193W, FMP41, BNI5, CBK1, MPF1, MEP2, YNL108C, LEU4, AVT4, IMP4, SUN4, SFB2, HHT2, HDA1, CPR8, FPK1, HOL1, YNR068C, BSC5, PEX11, PFK27, YOL107W,
NDJ1, ADH1, MET22, GPD2, ARG1, YOL057W, GPM3, GSH2, TOS7, PFA4, ALG6, SLG1, AUS1, SHE4, RSB1, ASE1, NRT1, WHI5, YVC1, PTC5, ECM3, LEU9, ADE2, ORT1, SFL1,
PNS1, SEY1, ALE1, HEM15, LAS17, SER1, MRM1, HIS3, DED1, ODC2, WTM1, ABP140, RFM1, PLP2, RAX1, YOR302W, SPS4, SFG1, COT1, FAA1, PMT3, VMA4, TYE7, PUT4, FEX1,
FEX2, YPL264C, ATG41, RBD2, HUT1, CIN2, ETL1, PPQ1, TGS1, ATG5, TBF1, HHO1, ELP4, SSU1, SEN54, GPI2, SKS1, AIM45, MRX21, GLN1, VMA13, SMK1, YMC1, FHL1, CTR1,
NCE102, MAY24, MMS1, AQY1, SGE1, GDH3, BDH1, ERV46, FUN26, CCR4, VPS8, ADE1, PRM9, YAR066W, IMD1, BNA4, MAP2, AVT5, BOI1, ALG3, ILS1, RIB1, HEK2, YBL029W, HTB2,
RER2, DSF2, YPK3, CDS1, REB1, TAT1, SRS2, ARG3, ARP4, PRY3, YJL043W, MHP1, YBR196C-A, YIR021W-A, YMR230W-A, SLO1, YOR316C-A, YJL077W-B

Microarray analysis - wt vs TF mutant (indirect evidence; Uluisik 2011, PMID 22114689). Strain BY4741. Condition: 20 mM boric acid for 1h. Genes positively regulated (38):
ADH5, RTC2, HIS4, AGP1, GGC1, GCN4, HIS1, ALD5, MET6, CAF16, HSP12, MET13, ARO5, RTS3, MUP3, ARG4, YHI9, PCL5, CPA2, MAE1, MTD1, SHM2, FBP1, ADE17, ICY1,
SNO4, MET2, LYS9, ARG1, ADE2, YOR392W, ATG41, SSU1, GLN1, ASN1, ADE1, ARG3, LYS20

Microarray analysis - wt vs TF overexpression (indirect evidence; McIsaac 2013, PMID 23275543). Strain S288c. Condition: YPD medium; mid-log phase. Genes negatively regulated (254):
NHP6B, TIM12, MRPL36, IFA38, RPL21A, RRT2, DUT1, YPT10, MRPL37, DUG2, GRX1, CIT2, MAK31, RIM1, RPS14A, ELO2, MATALPHA1, YCR041W, YCR043C, YCR097W-A, OST4, SEC31, RPL35A, STF1, RPS29B,
RAD59, STP4, NPC2, ERP3, NOP1, YDL012C, ATP16, TRP1, RPS11A, CPP3, RPC11, IPT1, TFB5, MRX14, RUB1, YDR154C, SDH4, SPC19, CPP2, HTB1, HTA1, MET32, DAD4, TIM11, KEI1,
LSM6, SDH6, RPS18A, RPL27B, RPL37B, LPP1, EUG1, QCR7, RMD6, DLD3, SPF1, SNU13, TIR1, ERG28, RSM18, HMF1, FCY21, RNR1, YOS1, SER3, RPL23B, SPI1, TUB2, KEG1, EMP24,
RPL9A, MF(ALPHA)2, YGL088W, RPL7A, MNP1, RPL24A, RPL30, RPL26B, SPT4, TOM20, VMA21, ECL1, YGR151C, RSR1, CBP4, RNR4, QCR9, MVB12, TRX2, MRPL9, YHL026C, QCR10, TIM10, NOP10, GEP4,
ERP5, LSM12, YHR138C, RPC10, AIM20, RPL40A, AIM19, RPL34B, DAL4, ELO1, BUD19, MNN11, PFD1, RFA3, QCR8, HSP150, CIS3, MET3, PEX39, LSM8, RBH2, GEF1, RPA12, TMH11, TDA4,
TIM8, ELF1, CMC1, TOA2, MET14, PRY2, DID2, TIF1, AIM29, TVP38, SRL3, MHT1, MMP1, LDB18, EMC6, IRC25, COX12, AFB1, TRX1, PDC1, NRS1, REX2, RPL22A, LCL2, YLR112W,
PDC5, RNH203, YLR179C, TOS4, QRI5, THI7, RPS30A, ATP14, CDA1, VRP1, RPL26A, CIS1, GRX8, ARC18, CTF3, RPS29A, COX8, RPL31B, URA5, CUE4, PRE8, ATP18, CFF1, IMD4, SUR7,
GSF2, YOX1, MRPL39, PLB2, ADI1, UTP15, NCW1, MRPS8, RPL36A, ICY1, CLN1, ERG2, RPS10B, COX7, MRPL33, LIP1, ZIM17, TOS6, PCL1, CAF40, WSC2, ATX1, GIS2, FMP41, LSM7,
FPR1, PBI2, CSE2, YNR014W, TRM112, RPL25, RPL18A, ATP19, HTZ1, CSI2, RPB11, SFM1, YNG1, CYT1, RPS28A, LAS17, RPB10, RPB8, YOR248W, GDH1, ATP15, SAR1, RKM1, SVS1, PPT2,
POC4, YPL142C, ELC1, MET31, MRPS16, DSS4, RPL43A, FCY1, MRPL51, RPL11A, PIS1, TOM5, DPM1, OLI1, CYS3, KTD1, IMD1, RPL23A, YBL081W, RPS8A, UBP13, FUI1, ERD2, HEK2, HTA2,
HTB2, RPS11B, ALG14, COA3

Microarray analysis - wt vs TF overexpression (indirect evidence; McIsaac 2013, PMID 23275543). Strain S288c. Condition: YPD medium; mid-log phase. Genes positively regulated (327):
YMC2, LYS2, VMA2, ADH5, RTC2, YSW1, PYC2, MCX1, SLX1, HIS7, ARO4, TRS20, MTC4, RIB5, SUL1, PHO89, CHA1, HIS4, ILV6, YCR023C, THR4, HCM1, HEM3, GGC1, UGA3,
YDL085C-A, AHK1, IDP1, MCH1, RTK1, RPT2, NTH1, SNQ2, ARO3, KRS1, BAP3, UBC5, VPS41, BMH2, ARO1, HOM2, LYS4, AMD2, VHS1, YDR341C, TRP4, RVS167, NPL3, RIB3, SLF1,
CAB1, HSP31, YEL077C, CAN1, PRB1, GLY1, GCN4, YAT2, GLN3, HOM3, HIS1, ICL1, ARG56, ALD5, ILV1, PTC2, TRP2, SWI4, SPR6, SLX8, DSE1, GRX4, TMT1, ECM32, PUG1,
LAM5, HAC1, AGX1, LPD1, BLM10, VTC2, YFR018C, HIS2, PHO4, IRC7, SAP4, VRG4, SDT1, ARO8, TPN1, STR3, ATG1, LYS5, PEX14, ARO2, ARO5, SGF73, PKP2, OLE1, PRM8,
TRP5, PMA1, YGR017W, VHT1, CTT1, VAS1, CLD1, ASN2, VSB1, LSB1, SKN1, GTO1, RTS3, TYS1, TDH3, TDA10, CRM1, PEX21, FOL2, CBP2, DUR3, STP2, ARG4, DED81, YHR020W,
MAS2, THR1, YHI9, CUP1-1, CUP1-2, PCL5, RTC3, HXT1, CIA2, PEX28, LAM1, MPC2, BAT1, YIL165C, NIT1, RPI1, HIS5, LYS12, YIL092W, VHR1, PRM2, TIM44, HIS6, IST3, PAN1,
LYS1, ACO2, CPS1, TPK1, YAK1, SUI2, MHO1, ILV3, ISY1, CBF1, BNA2, CPA2, PXP2, IBA57, STR2, MET5, SRY1, TRP3, ADD66, SPE1, SBA1, APE1, CAB3, STB6, YKL033W-A,
MAE1, PUT3, ECM9, HEL1, GLG1, OAF3, PAM17, SIS2, ECM4, BAS1, YLL067C, UBI4, DPS1, PSR1, IZH3, AAT2, EMP46, XDJ1, MSL5, TIS11, YLR152C, YLR162W, ATG38, YLR257W, DCS1,
COQ11, TMA10, ILV5, SKI2, CAR2, ATR1, VPS9, DAK1, SPT5, STB2, ARG7, SOV1, SEC14, SNO1, SNZ1, MUB1, YPK2, ILV2, YMR173W-A, SKY1, HOR7, URA10, TDA1, YMR321C, SNO4,
SKP2, NAR1, LAP3, POP1, NPR1, TOM22, LEU4, YNL095C, CRZ1, LRO1, HUB1, SOL1, EGO4, FPK1, LYS9, YNR068C, AIF1, AAD15, ENB1, ARG8, ALR1, MCH4, MDM20, MET22, ARG1,
TAT2, LEU9, AZF1, ORT1, SER1, PEX27, MRM1, HIS3, YOR203W, DED1, ODC2, NAT5, GPN2, MBF1, YOR302W, CPA1, PRO2, VMA4, TEA1, YOR338W, HAP5, PIP2, YOR366W, HSP33, ERR1,
ERR2, HSP32, SAM4, YPL264C, ATG41, PUS1, AFT2, DDC1, POS5, CDC60, CAR1, SSU1, HTC1, SRL4, TRM44, NTO1, GLN1, THP3, TAH18, YMC1, OPY2, DBF20, ASN1, NCE102, MET16,
AI5_ALPHA, GEM1, DEP1, SSA1, YBL113C, RTG3, SFT2, ECM21, BNA4, ILS1, ECM13, RIB1, FLR1, YPK3, PDX3, QDR3, GIP1, ZTA1, FMP23, RFS1, BAP2, ARG3, PRY1, ARG2, LYS20,
LYS21, AAP1

RNA-seq analysis - WT vs TF Deletion (indirect evidence; Walvekar 2018, PMID 30354837). Strain CEN.PK. Condition: Grown in log phase, amplified according to conventional methods. Control is a deletion mutant for FHL1. Transcription factor gene deletion. Genes negatively regulated (1738):
TIM12, PHO3, YBR096W, YMC2, VID24, IML3, ALG1, CYC8, RAD16, TFC1, SHE3, CCZ1, HSL7, BMT2, MAK5, TBS1, SPP381, RIB7, RPB5, SLI15, TOS1, EXO5, UBS1, POP7, SMY2,
SWD3, DTR1, SMP1, YPC1, YBR184W, RPL21A, RIM2, TAF5, MCM7, ERV15, AME1, YBR220C, PCS60, SLX1, AAG1, ERT1, ENP1, DUT1, TRS20, YPT10, REI1, EFM2, YBR292C, VBA2, MAL31,
YBR300C, SPB1, SRO9, GFD2, RRP7, BIK1, HBN1, FRM2, YCL021W-A, GBP2, SGF29, LDB16, CIT2, YCR006C, SAT4, RBP95, PET18, YCR023C, YCR025C, RHB1, FEN2, RPS14A, SNT1, ELO2, RRP43,
YCR043C, PER1, RRT12, BUD23, ARE1, CTR86, PWP2, YIH1, BUD31, HCM1, RSA4, SSK22, YCR087C-A, FIG2, MSH3, CDC50, GIT1, EMA35, YPD1, BRE4, SSB1, GCS1, TIM22, NOP6, YDL211C,
NHP2, HEM3, ACK1, RBS1, YDL186W, YDL177C, GID12, AIR2, UGA3, NRP1, CDC9, SAS10, RPC53, NOP14, LDB17, BPL1, RGT2, SRF1, RPP1B, YDL129W, PCL2, UBP1, HEM25, NUP84, TRM3,
RRP42, YDL109C, PMT1, RPS16B, RPP1A, THI3, MRK1, VAM6, RPL31A, BRE1, AHK1, SYO1, TSR1, RAD59, SLC1, LHP1, NAT1, PRM7, BSC1, PUS9, GPR1, DBP10, PRP9, NOP1, SLX5,
YDL012C, RAD57, SOK1, GAL3, YDR010C, RPL4B, DAS2, FAL1, RPS11A, NSI1, KRS1, ENA1, RSM10, YDR042C, NRG1, RPC11, VMS1, MAK21, LCB2, RPS13, IPT1, SNF11, RAD55, PDC2, STN1,
RRP8, RRP1, RLI1, DNF2, GIS1, GRX3, ARX1, STE5, YDR109C, FOB1, VBA4, TRM1, HPR1, SAN1, MKC7, EKI1, CTH1, GIR2, RPA14, YDR157W, ACL4, TRM82, HMO1, NVJ3, ATC1,
UPS3, REF2, RKM2, EBS1, MSS4, YDR209C, GCD6, UPC2, PCF11, PRP42, YDR239C, SNU56, PRP28, PEX5, MNN10, YDR249C, PAM1, RKM4, EXG2, AKR1, HEL2, MSW1, DON1, MTH1, RRP45,
NSE3, HDA2, BFR2, PRO1, CFT1, RSC3, GIC2, TFB1, HIM1, MCM21, ASP1, UTP4, YSP2, RQC1, MRX8, FCF1, HXT3, PAL1, YPS7, ATP22, SBE2, EAF1, BCP1, CDC40, ESF1,
DXO1, CTS2, RGA2, ARO10, RPP2B, EFT2, CIN10, SAC7, IAT4, SXM1, UTP5, URH1, DIT2, DIT1, RPB7, TRS120, ADE8, SIZ1, STE14, RRP17, ERD1, YDR415C, SYF1, RPL12B, RAD30,
GPI19, THI74, YDR444W, RPS17B, ADA2, UTP6, PFA5, RMT2, RPL27B, SNM1, SLD5, PUF6, ITR1, RPL37B, PLM2, GIN4, GNP1, YDR514C, EMI2, EUG1, URC2, SPS2, AGE1, RBA50, APA2,
FIT1, PAD1, FDC1, YDR541C, PAU10, RMD6, DLD3, CAN1, PCM1, POL5, TCA17, GTA1, UTR2, ANP1, MCM3, BUD16, YEL028W, SNU13, YEL025C, YEL023C, GEA2, URA3, PXP1, MMS21, EAF5,
NPP2, EDC3, YND1, NUG1, BIM1, ISC1, YAT2, YER034W, ARB1, KRE29, GLN3, ACA1, SPO73, SAP1, TPA1, JHD1, HIS1, RRT13, MOT2, YER076C, MRX1, UTP7, GET2, ILV1, PTC2,
UBP9, RPS8B, NUP157, FLO8, KAP123, SWI4, TMN3, BOI2, SPR6, SHO1, NSA2, LCP5, SAK1, COM2, RPS26B, PMD1, YER137C, EMP65, FTR1, SPT15, MYG1, COG3, CCA1, RAD3, RAD24,
GRX4, ECM32, ISC10, YER186C, YER188W, AAD6, AGP3, AQY3, DAK2, ZNF1, YFL051C, ALR2, RGD2, SEC53, MOB2, MIL1, RIM15, HAC1, STE2, EPL1, BUD27, PAU5, WWM1, DEG1, NIC96,
SAD1, GCN20, IOC3, YFR018C, ROG3, ULI1, CDC14, PTR3, MET10, SMC2, RRT5, PHO4, IRC5, RMD8, IRC7, YFR057W, ADH4, ZRT1, HFM1, ZIP2, BRR6, RAI1, KAP114, YGL230C, SAP4,
VRG4, SDT1, EDC1, KIP3, CLG1, SKI8, NCS6, KEX1, MCM6, DSD1, GCN1, HOS2, IME4, ROK1, SPO74, SUA5, PMR1, CUP2, CDC43, LYS5, NUT1, RPL9A, ROG1, YGL140C, RPL1B,
PCL10, SCS3, MON1, RPS2, PRP43, YGL114W, SLD3, NSA1, CUE3, RPL28, YGK1, LSG1, SRM1, NUP145, YGL088W, MAD1, LCL3, DBP3, HNM1, AFT1, RPB9, NPY1, PUS2, ERV14, TYW3,
TIF4632, RIM8, DST1, YGL039W, MIG1, RPL24A, STT3, KAP122, ERG4, PMA1, ERG26, CUL3, PEX31, MSB2, EAT1, MTL1, THG1, POP6, IMO32, YGR035C, CAX4, YGR039W, KSS1, SCM4, YGR050C,
YGR054W, RSC1, LST7, VHT1, ART5, UPF3, PRP38, PAC10, YGR079W, SLX9, GCD2, NNF2, UTP22, DRN1, TPC1, ASK10, NOP7, DAM1, YGR117C, NUP57, COG2, PPT1, VSB1, UTP8, CAF130,
CBF2, ENP2, RPL24B, RSR1, YGR153W, GTO1, PTI1, MTR3, NSR1, RTS3, TIF4631, TRS65, PEX35, PSD2, RBG2, ATF2, TYS1, CRH1, HIP1, SNG1, YPP1, ELP2, YCH1, ADE3, SER2,
YGR210C, GPI1, DIE2, SDA1, NOP19, GCN5, APL6, MES1, YGR266W, PXR1, UPA1, BIO2, MAL13, YHL042W, ARN1, EFM1, MUP3, RPL8A, OCA5, RIM101, YHL026C, NPR3, OPI1, DUR3, RPS20,
PRS3, STE20, SHU1, LAG1, TCD1, STP2, RPL27A, SPO13, YHR020W, RPS27B, YHR022C, MYO1, VMA16, SLT2, RRM3, ERC1, BRL1, BCD1, SRB2, NCP1, INM1, YHK8, FSH1, SMF2, CIC1,
RSC30, MED6, RPP1, SSZ1, RRP3, SSF1, DYS1, RRP4, TRM5, ERG7, NMD2, YHR078W, STE12, IPI1, GAR1, SFB3, DMA1, NDT80, YHR131C, NSG1, WSS1, ARO9, RPL42B, CHS7, DCD1,
IMP3, SKG6, RTT107, KEL1, MPC2, PRP8, THP2, DBP8, NMD3, ROF1, STB5, GND1, PTH1, UTP9, RIX1, AIM46, PPX1, YHR213W, YHR214W, SOA1, NIT1, BNR1, PAN6, NDC80, AXL2,
RPL16A, ASG1, MET18, SIM1, POG1, QDR2, QDR1, RHO3, PRM5, POR2, HPM1, YIL108W, SHQ1, DPH1, BMT5, PRK1, YIL092W, UTP25, ICE2, YIL089W, KTR7, YIL059C, BAR1, YIL012W, SQT1,
GAT4, YAP5, DAL81, DAL4, DAL2, DCG1, DAL7, DAL3, NRE1, HXT8, YJL213W, CBP1, ECM25, PHO90, ELO1, YJL193W, SOP4, RPS22A, RPL39, SWE1, MNN5, MNN11, RPL17B, SWI3, TOH1,
ASG7, SET2, HAL5, CIS3, FAR1, RPA34, LCB3, MRS3, YJL118W, GZF3, UTP10, PRM10, IME2, SET4, LSB6, CHS6, SAP185, RRN7, RPC17, NOP9, YJL007C, AVT1, MPP10, MRX12, SAG1,
POL31, MET3, GPI14, RBH2, GEF1, URB2, NUP85, TAH11, CYC1, KCH1, YJR056C, APS2, MNN14, RPA12, FIP1, RPL43B, SFC1, JJJ3, ADO1, YMR1, TDA4, JHD2, RPS5, YJR124C, RSF2,
NMD5, TTI2, PMT4, DAL5, PGU1, YJR154W, MPH3, YKL222C, FRE2, COS9, URA1, SAC1, STE6, LOS1, DPH2, MTR2, SPE1, LOT5, PRS1, RPL17A, COY1, LST4, EBP2, TPK3, KDX1,
RPS27A, SRP102, RPC25, LTV1, RMA1, PMU1, PGM1, RRN3, VPH2, KTI12, SLD2, YKL102C, HSL1, MTC2, BUD2, CUE2, CAB3, RRP14, TEF4, SMY1, DHR2, AAN1, MUD2, STB6, OSI1,
YKL070W, NUP100, TMA19, OAR1, SFK1, AIM26, TTI1, IXR1, TCD2, URA6, CDC16, RAM2, HCS1, URB1, MRT4, LAC1, RPL14A, BYE1, AUR1, MET14, RSC4, TOF2, PRY2, YKR015C, HEL1,
IRS4, RQT4, DBP7, RPC37, GCN3, BCH2, SAP190, GMH1, CAF4, KAE1, UTH1, SHB17, YKR045C, TRK2, YSR3, RHO4, TRM2, UTP30, KTR2, LAS1, MET1, SIS2, TRZ1, RPF2, NUP133,
PRP16, OMA1, TGL4, PXL1, SRP40, PTR2, RPL40B, UBP11, BAS1, SKG1, SIR1, FLO10, VBA5, MHT1, GTT2, HSU1, JLP1, YLL056C, YCT1, AQY2, FRE6, LDB18, YBT1, FPS1, ENT4,
PRP19, GRC3, RIX7, IRC19, TPO1, ISA1, PAU17, SPA2, YEH1, SOF1, PSR1, DRS1, LMO1, NOC3, SSK1, RLP24, LOT6, YLR012C, PML1, POM34, YEH2, SDO1, IZH3, SED5, RSC58,
PAU23, NFG1, YLR046C, FCF2, SPT8, MNL2, REX2, FRS1, RPL22A, BMT6, RGR1, RFU1, BUD20, RPL10, EMP70, RAX2, SMC4, GEP5, IOC2, KIN2, CHA4, REA1, CCW12, HOG1, MSL5,
YLR122C, YLR125W, DIP2, ZRT2, PDC5, RKM5, NHA1, SLS1, DPH6, ACF2, RMP1, SPE4, STM1, RPS31, UPS2, CBF5, RFX1, YLR177W, YLR179C, SWI6, RPL37A, EMG1, SKG3, PWP1, NOP56,
HMX1, ENT2, CLB4, RSA3, UTP13, IFH1, UCC1, YLR225C, BUR2, ADY4, ARV1, GPN3, MAP1, YEF3, YLR255C, HAP1, LCB5, RED1, SMD2, DBP9, YSH1, RPS30A, GCD7, GSP1, STT4,
SPH1, CDC3, NKP2, EST2, BUD6, NMA1, REC102, JIP3, YLR334C, SGD1, RPP0, SPO77, FKS1, GAS2, RPL26A, RSC2, NMD4, GRX8, YLR365W, ELO3, STP3, SMC6, IKI3, CST9, VPS33,
AFG2, BDF1, DUS3, SFP1, DUS4, RPL31B, GAG1, UTP21, BER1, INA1, PUN1, YLR415C, VPS36, CRN1, SEN1, TSR2, DIF1, RPS1A, SIR3, ECM7, NGK1, RPL6B, FPR4, LEU3, SST2,
PDP3, ERO1, ERG13, YML119W, VAN1, TAF8, DAT1, BUL2, ZDS2, YML108W, PML39, URA5, CAC2, ARG81, YML096W, UTP14, RPM2, YML083C, YML082W, TDA9, DUS1, BET5, RPL6A, COG8, RPS1B,
OGG1, NTE1, SUR7, GAL80, PRP39, RRN11, YMD8, AMD1, NDC1, NSE5, UNG1, OST6, YML018C, PSP2, PPZ1, RAD33, TRM12, CDC5, ADI1, ANY1, HXT2, SEC59, BUD22, MAC1, ARP9,
RCH1, IMP2, MSN2, ARG80, NUP116, ERB1, BUB2, AAC1, FET3, RNA14, RIM9, KAR5, MOT3, SDD2, CTF18, NAM7, NPL6, UTP15, LAF1, YPK2, SPC24, RPL15B, YMR122C, PKR1, ECM16,
POM152, RRB1, JLP2, ERG29, RPS16A, NDE1, SWP1, NUP53, PAH1, MME1, MLH1, HOT1, MMT1, SPT21, RTP1, GYL1, RPL36A, ICY1, CIK1, ERG2, ERG12, YMR209C, MGL2, DML1, EFR3,
CEF1, SCJ1, SKY1, GUA1, ERG8, FMP42, UBP8, RRP5, PEP5, FUS2, RNA1, RNT1, CUS1, ZRC1, RKR1, MLO1, TRM732, YMR265C, RSN1, TMA23, RRN9, SCS7, ZDS1, RCE1, BUL1,
FCP1, CAT8, GPI12, AEP2, NGL2, HSH155, HAS1, LCB1, ADE4, ATM1, SCW10, FKS3, PSE1, NIP1, UPA2, TGL3, DIA1, ADH6, FET4, YMR320W, PFA3, KRE1, ABH1, PHA2, EMW1,
SKP2, KRI1, RPS19B, RPL18B, TOS6, TRF5, CLA4, RIM21, MSB3, MID1, RFC3, WSC2, POP3, PRM1, CAF120, MET2, TOF1, BSC4, LYP1, FOL1, RTC4, RPA49, KEX2, SIN4, BNI4,
PDR16, ELA1, JJJ1, CNM67, SQS1, POP1, MER1, SPS18, PSY2, YNL193W, CHS1, DUG3, YNL190W, SWT21, UBP10, IPI3, RPS3, PSD1, SKO1, RIA1, CBK1, PGA1, YCK2, GIM3, INN1,
MPF1, MEP2, AAH1, KRE33, NRK1, TEP1, ESBP6, NAF1, NCS2, DBP2, CYB5, NOP15, YNL108C, INP52, MET4, POL1, RPS7B, YNL095C, RHO2, TCB2, MKS1, IMP4, MLF3, MSK1, RNH201,
MTQ1, GCD10, NOP2, ARP5, MSG5, SFB2, SLM2, YNL046W, YNL033W, KTR5, CRZ1, EFM6, FAP1, RCM1, HDA1, ARK1, YNL019C, YNL017C, YNL011C, PET8, RLP7, DOM34, VPS27, NRM1, PRP2,

Systematic name: YEL009C
Product: amino acid starvation-responsive transcription factor GCN4
